Curated chemical-gene interactions, Comparative Toxicogenomics Database
Organism: Homo sapiens

The compound results in decreased expression of protein:
- CXCL15, ICAM1, IL18, NLRP3, TNF, VCAM1 (PMID 32344006)

The compound results in decreased expression of mRNA:
- CXCL15, IL6, POSTN, RELA, TNF (PMID 32344006)

Interactions in context:
- POSTN protein affects the reaction [the compound results in decreased expression of ICAM1 protein] (PMID 32344006)
- the compound results in decreased expression of and results in decreased secretion of POSTN protein (PMID 32344006)
- POSTN protein affects the reaction [the compound results in decreased expression of VCAM1 protein] (PMID 32344006)

Effects on cell and tissue processes:
- the compound results in decreased cell chemotaxis, in Hepatic Stellate Cells, Cell Line (PMID 32344006)
- POSTN protein inhibits the reaction [the compound results in decreased cell chemotaxis], in Hepatic Stellate Cells, Cell Line (PMID 32344006)
- RELA protein inhibits the reaction [the compound results in decreased cell chemotaxis], in Hepatic Stellate Cells, Cell Line (PMID 32344006)
- the compound results in decreased wound healing, spreading of cells, in Hepatic Stellate Cells, Cell Line (PMID 32344006)
- POSTN protein inhibits the reaction [the compound results in decreased wound healing, spreading of cells], in Hepatic Stellate Cells, Cell Line (PMID 32344006)
- RELA protein inhibits the reaction [the compound results in decreased wound healing, spreading of cells], in Hepatic Stellate Cells, Cell Line (PMID 32344006)

Compound: curcumol (MeSH C022801)
